Organism: Mus musculus

Ligands in cell-cell communication lists:
- Slc32a1+Gad1: listed by CellChatDB v2; GABA-A signalling; non-protein signaling; PMID 34417930, 23038269
- Slc32a1+Gad2: listed by CellChatDB v2; GABA-A signalling; non-protein signaling; PMID 34417930, 23038269
- Slc6a1+Gad1: listed by CellChatDB v2; GABA-A signalling; non-protein signaling; PMID 34417930, 23038269
- Slc6a1+Gad2: listed by CellChatDB v2; GABA-A signalling; non-protein signaling; PMID 34417930, 23038269
- Slc6a11+Gad1: listed by CellChatDB v2; GABA-A signalling; non-protein signaling; PMID 34417930, 23038269
- Slc6a11+Gad2: listed by CellChatDB v2; GABA-A signalling; non-protein signaling; PMID 34417930, 23038269
- Slc6a12+Gad1: listed by CellChatDB v2; GABA-A signalling; non-protein signaling; PMID 34417930, 23038269
- Slc6a12+Gad2: listed by CellChatDB v2; GABA-A signalling; non-protein signaling; PMID 34417930, 23038269
- Slc6a13+Gad1: listed by CellChatDB v2; GABA-A signalling; non-protein signaling; PMID 34417930, 23038269
- Slc6a13+Gad2: listed by CellChatDB v2; GABA-A signalling; non-protein signaling; PMID 34417930, 23038269
- Slc6a6+Gad1: listed by CellChatDB v2; GABA-A signalling; non-protein signaling; PMID 34417930, 23038269
- Slc6a6+Gad2: listed by CellChatDB v2; GABA-A signalling; non-protein signaling; PMID 34417930, 23038269
- Slc6a8+Gad1: listed by CellChatDB v2; GABA-A signalling; non-protein signaling; PMID 34417930, 23038269
- Slc6a8+Gad2: listed by CellChatDB v2; GABA-A signalling; non-protein signaling; PMID 34417930, 23038269

Receptor: Gabra1+Gabrb2